Pathway figure: Summary of the potential metabolic functions of TCF7L2
Paper: The involvement of the wnt signaling pathway and TCF7L2 in diabetes mellitus: The current understanding, dispute, and perspective. Wilfred Ip, et al. Cell Biosci. 2012;2:28-28. PMC3468386, F3
Text mining of the figure suggests these Homo sapiens genes: TCF7L2, GCG, GLP1R, ZGLP1, GIP, GNAI2, C1QTNF1

Caption: Summary of the potential metabolic functions of TCF7L2. The beneficial versus deleterious role of TCF7L2 in the pancreas is controversial and under debate. GLP-1, glucagon-like peptide-1. GIP, gastric inhibitory polypeptide.
